Reaction: 2 H(+) (MNXM1) + ADP (MNXM40333) + coenzyme B (MNXM921) = 7-Mercaptoheptanoylthreonine (MNXM3883) + ATP (MNXM3)
Mass and charge balanced.

The same reaction in each source database:
- BiGG: ADP C10H12N5O10P2 + H+ + Coenzyme b = ATP C10H12N5O13P3 + 7-mercaptoheptanoylthreonine
- KEGG: 7-Mercaptoheptanoylthreonine + ATP <=> Coenzyme B + ADP
- MetaCyc: 7-mercaptoheptanoylthreonine + ATP => H+ + coenzyme B + ADP
- ModelSEED: ATP + 7-mercaptoheptanoylthreonine = ADP + H+ + HTP

Names: ATP:7-mercaptoheptanoylthreonine 3-phosphotransferase; R08217; coenzyme b synthatse
EC numbers: 2.7.1.-
Source identifiers: BiGG COBS, KEGG R08217, MetaCyc R227-RXN, ModelSEED rxn10475
MetaNetX MNXR96824
